DNA-3-methyladenine glycosidase II (alkA, PA1686)

Organism: Pseudomonas aeruginosa PAO1
Location: Unknown
General function: DNA repair, base-excision repair, DNA dealkylation involved in DNA repair
Specific function: DNA binding, catalytic activity, alkylbase DNA N-glycosylase activity